Diphenoxylate (INN)
KEGG drug D07861

Properties
- Formula: C30H32N2O2
- Exact mass: 452.2464
- Mol weight: 452.59

Efficacy
- Antidiarrheal, Antiperistaltic, Opioid receptor agonist

Targets
- OPRM1

Pathways of the targets
- Neuroactive ligand-receptor interaction (hsa04080)

Class
- Neuropsychiatric agent
- DG01564  Opioid receptor agonist
- DG01563  mu-Opioid receptor agonist

Classification
- Anatomical Therapeutic Chemical (ATC) classification > A ALIMENTARY TRACT AND METABOLISM > A07 ANTIDIARRHEALS, INTESTINAL ANTIINFLAMMATORY/ANTIINFECTIVE AGENTS > A07D ANTIPROPULSIVES > A07DA Antipropulsives > A07DA01 Diphenoxylate
- Drug groups > Neuropsychiatric agent > DG01564  Opioid receptor agonist > DG01563  mu-Opioid receptor agonist > DG00090  Diphenoxylate
- Target-based classification of drugs > G Protein-coupled receptors > Rhodopsin family > Opioid > OPRM1
- Narcotics and psychotropics in Japan [br08308.html] > Narcotics by Control Act Article 2 Table 1 (76 substances)

Comment
- Same as: C07872
- ATC code: A07DA01
- Chemical structure group: DG00090

Cross-references
- CAS: 915-30-0
- PubChem: 96024557
- ChEBI: 4639
- LigandBox: D07861
- NIKKAJI: J7.167F
